Pathway: AMP biosynthesis via de novo pathway
Organism: Ajellomyces capsulatus (strain H143) (Darling's disease fungus) (Histoplasma capsulatum)

Class: Purine metabolism

Sub-pathway: AMP from IMP
Step 1 of 2: Adenylosuccinate synthetase, gene HCDG_03993, UniProt C6HBB1, EC 6.3.4.4
  IMP + L-aspartate + GTP = N(6)-(1,2-dicarboxyethyl)-AMP + GDP + phosphate + 2 H(+) [RHEA:15753]
  Cofactors: Mg(2+)
  Location: Cytoplasm
  Function: Plays an important role in the de novo pathway and in the salvage pathway of purine nucleotide biosynthesis. Catalyzes the first committed step in the biosynthesis of AMP from IMP (By similarity).
  Evidence for the pathway: by sequence model
